Category: Peripheral blood leukocyte
Organism: Homo sapiens
Source: UniProt tissue, tissue

Members (30):
1. ABHD14B, ADAM10, ANAPC11, B3GNTL1, BEX1, CD300LF, CKLF, COASY, CRTAM, EID1, FAM110A, GBGT1, KLRF1, MAST4, MLX, MUC15, NLRP2B, NPL, NUFIP1, PCSK7, PID1, POGLUT1, PPP1R13L, RAB7B, SLC35D2, SNAI2, STK33, SUMO1P1, TP53BP2, ZNF284